Reaction: 2 GDP (MNXM1103285) + (Gal)4 (Glc)1 (GlcNAc)3 (LFuc)2 (Cer)1 (MNXM9479) = I-antigen (MNXM11849) + 2 GDP-L-fucose (MNXM1364175)
Not balanced or not checked.
Compounds:
- GDP (MNXM1103285; chebi:58189), C10H12N5O11P2, charge -3, SMILES NC1=NC2=C(N=CN2[C@@H]2O[C@H](COP(=O)([O-])OP(=O)([O-])[O-])[C@@H](O)[C@H]2O)C(=O)N1
- (Gal)4 (Glc)1 (GlcNAc)3 (LFuc)2 (Cer)1 (MNXM9479; biggM:fucfucgalacglcgalacglcgal14acglcgalgluside_hs), C85H145N4O51*, charge 0, SMILES [*]C(=O)N[C@@H](CO[C@@H]1O[C@H](CO)[C@@H](O[C@@H]2O[C@H](CO)[C@H](O)[C@H](O[C@@H]3O[C@H](CO)[C@@H](O[C@@H]4O[C@H](CO[C@@H]5O[C@H](CO)[C@@H](O[C@@H]6O[C@H](CO)[C@H](O)[C@H](O)[C@H]6O[C@@H]6O[C@@H](C)[C@@H](O)[C@@H](O)[C@@H]6O)[C@H](O)[C@H]5NC(C)=O)[C@H](O)[C@H](O[C@@H]5O[C@H](CO)[C@@H](O[C@@H]6O[C@H](CO)[C@H](O)[C@H](O)[C@H]6O[C@@H]6O[C@@H](C)[C@@H](O)[C@@H](O)[C@@H]6O)[C@H](O)[C@H]5NC(C)=O)[C@H]4O)[C@H](O)[C@H]3NC(C)=O)[C@H]2O)[C@H](O)[C@H]1O)[C@H](O)/C=C/CCCCCCCCCCCCC
- I-antigen (MNXM11849; biggM:galacglcgalacglcgal14acglcgalgluside_hs), C73H125N4O43*, charge 0, SMILES [*]C(=O)N[C@@H](CO[C@@H]1O[C@H](CO)[C@@H](O[C@@H]2O[C@H](CO)[C@H](O)[C@H](O[C@@H]3O[C@H](CO)[C@@H](O[C@@H]4O[C@H](CO[C@@H]5O[C@H](CO)[C@@H](O[C@@H]6O[C@H](CO)[C@H](O)[C@H](O)[C@H]6O)[C@H](O)[C@H]5NC(C)=O)[C@H](O)[C@H](O[C@@H]5O[C@H](CO)[C@@H](O[C@@H]6O[C@H](CO)[C@H](O)[C@H](O)[C@H]6O)[C@H](O)[C@H]5NC(C)=O)[C@H]4O)[C@H](O)[C@H]3NC(C)=O)[C@H]2O)[C@H](O)[C@H]1O)[C@H](O)/C=C/CCCCCCCCCCCCC
- GDP-L-fucose (MNXM1364175; chebi:17009), C16H25N5O15P2, charge 0, SMILES C[C@@H]1OC(OP(=O)(O)OP(=O)(O)OC[C@H]2O[C@@H](N3C=NC4=C3N=C(N)NC4=O)[C@H](O)[C@@H]2O)[C@@H](O)[C@H](O)[C@@H]1O

The same reaction in each source database:
- BiGG: 2 GDP C10H12N5O11P2 + 2 H+ + (Gal)4 (Glc)1 (GlcNAc)3 (LFuc)2 (Cer)1 = I-antigen + 2 GDP-L-fucose

Names: Galactoside 2-alpha-L-fucosyltransferase 1

Source identifiers: BiGG FUT18g
MetaNetX MNXR99731
